Caption: Heterotrimeric G protein signaling in plant drought and salinity stress (Created with BioRender.com on 17/03/2022). Gα deficiency inhibits Ca2+ channel activation and ROS production due to disruption of ABA signaling. Gα acts downstream of S1P to regulate stomatal closure by modulating inward K+ channels and slow anion channels. PA and PLDα1 interact with Gα to mediate ABA inhibition of stomatal opening. Binding of PA to Rboh at the N-terminal cytoplasmic region results in the production of ROS. Stomatal regulation by the RALF-FER pathway is associated with Gβ. Gα participates in ExtCaM-induced stomatal closure of guard cells by regulating NO synthesis, and NO synthesis is dependent on H2O2 produced by NADPH oxidases through the action of the nitrate reductase Nia1. BR induces the expression of ACS5 and ACS9 to initiate ethylene synthesis, which signals through Gα to synthesize H2O2 and before the nitric synthase NOA1 induces the production of NO. Several groups have proven the involvement of Gα in salt stress although the results are contradictory with positive as well as negative roles being proposed for this subunit. Gβ regulates the combination of osmotic and ionic stresses during salt stress by increasing levels of proteins involved in ROS detoxification and osmoprotectant compounds. SphK: sphingosine kinase; RALF1: rapid alkalinization factor 1; FER: receptor-like kinase FERONIA; S1P: sphingosine-1-phosphate; PLDα1: phospholipase D α1; PA: phosphatidic acid; RbohD/F: NADP oxidases RbohD and RbohF; ROS: reactive oxygen species; ExtCaM: extracellular calmodulin; AtNOA1: nitric oxide; Nia1: nitrate reductase.
Paper: Heterotrimeric G Protein Signaling in Abiotic Stress. Yijie Wang, et al. Plants (Basel). 2022 Apr;11(7):876. PMC9002505, F1
Pathway figure: Heterotrimeric G Protein Signaling in Abiotic Stress
